Transcriptomic Analysis Reveals That Granulocyte Colony-Stimulating Factor Trigger a Novel Signaling Pathway (TAF9-P53-TRIAP1-CASP3) to Protect Retinal Ganglion Cells after Ischemic Optic Neuropathy
Transcriptomic Analysis Reveals That Granulocyte Colony-Stimulating Factor Trigger a Novel Signaling Pathway (TAF9-P53-TRIAP1-CASP3) to Protect Retinal Ganglion Cells after Ischemic Optic Neuropathy. Rong-Kung Tsai, et al. Int J Mol Sci. 2022 Aug;23(15):8359. PMC9368818, F3

Network analysis of TBP-associated factors. STRING analysis shows that the TBP-associated factors are involved in the known and predicted protein–protein interactions. Network analysis exhibited that many TBP-associated factors directly interact with TP53. The network nodes are proteins. The edges represent the predicted functional associations with 7 differently colored lines representing the existence of the seven types of evidence used in predicting the associations. Red line: the presence of fusion evidence; green line: neighborhood evidence; blue line: cooccurrence evidence; purple line: experimental evidence; yellow line: textmining evidence; light blue line: database evidence; black line: co-expression evidence.

Automatic matches of the figure's words to Homo sapiens gene names (unchecked): TP53, MDM4, TAF2, TAF5L, MDM2, TAF4, TAF12, TAF6, TAF6L, TAF7L, TAF9B, TAF3, TAF10, TAF1, TAF13, TAF8, TBP, TAF15, TAF1B, TAF1D, TAF1A
Automatic matches of the figure's words to Mus musculus gene names (unchecked): Mdm4, Taf2, Taf5l, Mdm2, Taf4, Taf12, Taf6, Taf6l, Taf7l, Taf9b, Taf3, Taf10, Taf1, Taf13, Taf8, Tbp, Taf15, Taf1b, Taf1d, Taf1a
